Zolpidem
Homo sapiens, Comparative Toxicogenomics Database, MeSH D000077334

Zolpidem results in decreased expression of mRNA:
- IL24 (PMID 32816093)

Interactions in context:
- CYP3A4 protein results in increased metabolism of Zolpidem (PMID 16449812)
- Zolpidem binds to and results in increased activity of [GABRA1 protein binds to GABRB3 protein binds to GABRG2 protein] (PMID 8632757)
- Zolpidem inhibits the reaction [SLC22A2 protein results in increased uptake of 4-(4-dimethylaminostyryl)-1-methylpyridinium] (PMID 21599003)
